An enzyme

Name of this enzyme: Transferred to 1.17.9.1
EC 1.17.99.1
Class: Oxidoreductases > Acting on CH or CH2 groups > With unknown physiological acceptors

[Comment]
  Transferred entry: 4-methylphenol dehydrogenase (hydroxylating). Now EC 1.17.9.1, 4-methylphenol dehydrogenase (hydroxylating)

[History]
  EC 1.17.99.1 created 1983, modified 2001, modified 2011, modified 2015, deleted 2018
